Regulon: HexR regulon
Organism: Burkholderia vietnamiensis G4
Source: RegPrecise 3
Regulator type: Transcription factor
Regulation mode: repressor (activator)
Size: 6 genes in 3 operons
Method: comparative genomics reconstruction; positions are relative to the first gene's start codon
Biological process: Central carbohydrate metabolism
Effector: 2-keto-3-deoxy-6-phosphogluconate
Regulator family: RpiR
Regulator locus tag: Bcep1808_0627
Regulog: HexR - Burkholderia

Regulated operons:
- hexR. Sites: TAGTAGAAAAACTACAA at -212 (score 5.7); ATGTAGATTTTCTACAA at -69 (score 5.8). Genes: hexR (Bcep1808_0627): Central carbohydrate metabolism transcription regulator HexR, RpiR family.
- zwf-pgl-glk. Site: TTGTAGTTAAACTACAA at -83 (score 5.7). Genes: zwf (Bcep1808_0883): Glucose-6-phosphate 1-dehydrogenase (EC 1.1.1.49); pgl (Bcep1808_0882): 6-phosphogluconolactonase (EC 3.1.1.31), eukaryotic type; glk (Bcep1808_0881): Glucokinase (EC 2.7.1.2) / HTH-type transcriptional regulator HexR.
- edd-eda. Sites: TTGTAGAAAATCTACAT at -243 (score 5.8); TTGTAGTTTTTCTACTA at -100 (score 5.7). Genes: edd (Bcep1808_0628): Phosphogluconate dehydratase (EC 4.2.1.12); eda (Bcep1808_0629): 2-dehydro-3-deoxyphosphogluconate aldolase (EC 4.1.2.14).
